1,3-benzothiazol-2-yl(2-((2-(3-pyridinyl)ethyl)amino)-4-pyrimidinyl)acetonitrile
Oryctolagus cuniculus, Comparative Toxicogenomics Database, MeSH C489138

Effects on cell and tissue processes:
- [1,3-benzothiazol-2-yl(2-((2-(3-pyridinyl)ethyl)amino)-4-pyrimidinyl)acetonitrile co-treated with Cisplatin] results in increased positive regulation of cell death, in Adipocytes, Cells, Cultured (PMID 25560393)
